NRG1 regulon
Saccharomyces cerevisiae S288c, YEASTRACT+

Systematic name: YDR043C
Product: transcriptional regulator NRG1
Targets: 541 genes: 316 with DNA binding evidence, 261 with expression evidence, 36 with both
Sign: positive means that the factor raises the gene's expression

ChIP (direct evidence; Kim 2004, PMID 15485921). Strain S288c. Condition: Medium 2%glucose. Genes bound (1):
STA1

Chip-on-chip (direct evidence; Workman 2006, PMID 16709784). Strain S288c. Genes bound (28):
TDA8, YAL064W, NRG1, HEM13, MRX16, YAP6, GPI17, APT2, UTR2, FMP48, MGA1, RPI1, RHO3, XBP1, SGA1, GAT4, VLD1, IME1, RPL43B, YLR012C, GAT3, AFG2, RUP1, SFL1, ECM13,
YBL029C-A, YBL029W, CMI7

ChIP (direct evidence; Goh 2010, PMID 20098497). Strain S288c. Condition: in vitro. Genes bound (10):
NRG1, YDR535C, YIL100W, HIS6, GAT4, YLR012C, FET4, BSC5, SYC1, FUN26

ChIP (direct evidence; Goh 2010, PMID 20098497). Strain S288c. Genes bound (4):
YIR020C, MGM101, SIR1, RUP1

ChIP (direct evidence; Peñalosa-Ruiz 2012, PMID 23049841). Strain S288c. Condition: Alanine treatment. Genes bound (2):
ALT2, ALT1

ChIP (direct evidence; Lee 2013, PMID 24025681). Strain S288c. Condition: 2% glucose. Genes bound (4):
SUC2, PCK1, HXT2, STA1

ChIP (direct evidence; Tam 2020, PMID 32385261). Strain SK1. Condition: Cells grown until pre-sporulation stage and were shifted to YP medium. Genes bound (1):
IME1

ChIP (direct evidence; Tam 2020, PMID 32385261). Strain SK1. Condition: Exponential cells; nutrient rich conditions. Genes bound (1):
IME1

ChIP (direct evidence; Tam 2020, PMID 32385261). Strain SK1. Condition: Shift from rich medium to pre-sporulation medium (SPO), 0 hours timepoint. Genes bound (1):
IME1

ChIP (direct evidence; Tam 2020, PMID 32385261). Strain SK1. Condition: Shift from rich medium to pre-sporulation medium (SPO), 4 hours timepoint. Genes bound (1):
IME1

ChIP (direct evidence; PMID 37920568). Strain CLA1. Condition: MM medium + Ala as nitrogen source. Genes bound (3):
CIT2, ALT2, HXT2

Chip-on-chip (direct evidence; Lee 2002, PMID 12399584). Strain S288c. Condition: YPD medium; mid-log phase. Genes bound (148):
TDA8, YAL064W, ICS2, SOR2, HXT15, ENA1, YDR042C, NRG1, DBF4, YDR053W, RAD55, SED1, YDR133C, CCW22, YAP6, HXT6, DIT2, YDR433W, GPI17, APT2, YDR442W, SPP41, PRP3, YDR535C, STL1,
DLD3, DSF1, HXT13, NPR2, YEF1, UTR2, MNN1, YER010C, TIR1, SPC25, ERG28, ACA1, DDI1, SNO3, SNZ3, AGP3, IGD1, SHE10, YGR050C, SKN1, CRM1, SOL4, MGA1, SLH1, CAB4,
CWC22, YHL042W, YHL041W, DIA4, ERC1, YHK8, YHR138C, LIN1, REC104, MDM31, IMA3, RPI1, RHO3, YIL100W, SGA1, FMC1, FYV10, YIL089W, HIS6, FAF1, CFD1, GAT4, VLD1, YIR020C, YIR020W-A,
IMA4, YJL220W, HXT9, IMA5, RPA34, YJL022W, IME1, VPS25, MGM101, YJR157W, HXT16, SOR1, MCH2, FRE2, COY1, YKL177W, YKL162C-A, PSG1, PRI2, MMO1, SIR1, FLO10, YLR012C, GAT3, CLB4,
YPT6, AFG2, SOK2, SPO20, AAC1, ERG29, GID8, YMR135W-A, GAT2, FET4, ERR3, CYB5, MNT4, BSC5, PDR18, PAU20, IMA2, HXT11, YAP7, YOR029W, HMS1, RSB1, RAS1, RUP1, SFL1,
GAC1, SYC1, TPO4, MOD5, YOR314W, SFG1, VIK1, FAS2, ARL3, PMA2, YFS1, CMR3, YPR014C, ATH1, FUN26, LDS1, PSK1, SWH1, YBL044W, PET9, YBL029W, ATP3, HXT12

Chip-on-chip (direct evidence; Harbison 2004, PMID 15343339). Strain S288c. Condition: YPD medium; mid-log phase. Genes bound (73):
YAL064W, SOR2, HXT15, ENA1, RSM10, YDR042C, NRG1, YDR133C, CCW22, YAP6, GPI17, APT2, YDR442W, YDR535C, STL1, DSF1, HXT13, UTR2, MNN1, TIR1, ACA1, SNO3, SNZ3, IGD1, MGA1,
YHL041W, YHR033W, YHR138C, IMA3, RPI1, RHO3, SGA1, FMC1, FYV10, HIS6, FAF1, GAT4, VLD1, YIR020C, IMA4, HXT9, IMA5, IME1, HXT16, SOR1, MMO1, FLO10, YLR012C, GAT3, SPO20,
FET4, CYB5, FRE4, PDR18, IMA2, HXT11, RSB1, RUP1, SFL1, TPO4, MOD5, SFG1, VIK1, YPL251W, USV1, YFS1, CMR3, FUN26, LDS1, PSK1, YBL029W, YIL171W, HXT12

Chip-on-chip (direct evidence; Harbison 2004, PMID 15343339). Strain S288c. Genes bound (117):
FLO9, TBS1, APD1, ICS2, EHT1, PHO89, YCR018C-A, MAK32, ADH7, AAD3, RAM1, NUR1, OSH2, YDR010C, SNQ2, SED1, ALT2, PPM1, PPZ2, GNP1, SMT3, GLY1, YEL045C, IES6, URA3,
TIM9, MIG3, CAJ1, IES5, SHC1, FTR1, LSM5, GSY1, ARI1, PDR1, ERG4, ERG26, YGR035C, YGR050C, YGR067C, YGR069W, SKN1, YGR237C, YHR022C, MYO1, PCL5, VHR1, ELO1, CDC6, PRM10,
YJL107C, IME2, SFC1, HAP4, CWP1, CCP1, GPT2, YKR075C, SOF1, YLR112W, YPS3, SKG3, PDR8, BOP2, INA1, YML131W, YML122C, GTR1, HXT2, AAC1, MOT3, YMR084W, GID8, GAT2, NDE1,
ICY1, HOR7, ROY1, PDR16, PPN2, TCB2, AQR1, ENB1, SMF1, YOL085C, PHM7, YAP7, YOR050C, IDH2, PDR5, ISU2, HER1, MCH5, DIP5, PDR12, LCL1, YPL025C, RMI1, JID1, FCY1,
TPO3, TDA6, CUR1, BDH1, DFP2, PRM9, YAR070C, PHO11, GAL7, GAL10, GAL1, NRG2, PRY3, ICS3, NET1, YLR410W-A, YLR410W-B

ChIP-exo (direct evidence; Rossi 2021, PMID 33692541). Strain BY4741. Condition: YPD medium, 25.C. Genes bound (83):
SOR2, HXT15, GLT1, UGA3, ENA1, NRG1, RAD55, SED1, PDR15, FIT1, STL1, YEF1, UTR2, TIR1, RAD51, SHC1, LSM5, MDJ1, YFL015C, HSP12, SAP4, SHE10, PDR1, ERG4, FMP48,
YGR067C, ART5, TPO2, WSC4, ERC1, ARO9, YHR214W, IMA3, SGA1, RGI2, VHR1, HIS6, FAF1, GAT4, HXT9, PRM10, IME2, HXT16, SOR1, CWP1, YKR041W, UTH1, YLR012C, CCW12, HOG1,
SLS1, RRN5, PHO84, YML122C, SOK2, NAT4, MOT3, GID8, HXT17, MAN2, HXT11, CIN5, YOR029W, ATG40, PDR5, ENV9, SRL1, CIN1, ALD4, FRE3, GUP2, IDI1, HOS3, PDR12, YAR064W,
YAR066W, PHO11, YBL044W, ECM13, YBL029C-A, YHR213W-A, COA2, YHR213W-B

Northern blot - wt vs TF mutant (indirect evidence; Park 1999, PMID 10022891). Strain S288c. Condition: SC medium; mid-log phase. Genes negatively regulated (1):
STA1

Northern blot - wt vs TF mutant (indirect evidence; Zhou 2001, PMID 11281938). Strain S288c. Condition: growth in YPD medium to log phase (glucose repression conditions). Genes negatively regulated (3):
SUC2, GAL10, GAL1

lacZ - wt vs TF mutant (indirect evidence; Vyas 2001, PMID 11404322). Strain MCY3912 (MATa ade2 his3 leu2 lys2 trp1 ura3). Condition: Cells grown in SC medium containing 2% glucose. Genes negatively regulated (1):
DOG2

lacZ - wt vs TF mutant (indirect evidence; Vyas 2001, PMID 11404322). Strain MCY3912 (MATa ade2 his3 leu2 lys2 trp1 ura3). Condition: Glucose-derepression; cells grown to mid-log phase in SC-Ura + 2% glucose and then shifted to SC-Ura + 0.05% glucose for 3 h. Genes negatively regulated (1):
DOG2

Invertase - wt vs TF overexpression (indirect evidence; Vyas 2001, PMID 11404322). Strain MCY3912 (MATa ade2 his3 leu2 lys2 trp1 ura3). Condition: Glucose-repression; cells grown in SC medium containing 5% glucose. Genes negatively regulated (1):
SUC2

Northern blot - wt vs TF mutant (indirect evidence; Kuchin 2002, PMID 12024013). Strain S288c. Condition: Yeast strains were grown to mid-log phase in YEP-2% glucose. Genes negatively regulated (1):
FLO11

lacZ - wt vs TF mutant (indirect evidence; Lamb 2003, PMID 12509465). Strain SK1. Condition: Acidic pH; cells expressing Ena1-lacZ grown to exponential phase in YPD medium at pH 4. Genes negatively regulated (1):
ENA1

lacZ - wt vs TF mutant (indirect evidence; Lamb 2003, PMID 12509465). Strain SK1. Condition: Acidic pH; cells expressing Zps1-lacZ grown to exponential phase in YPD medium at pH 4. Genes negatively regulated (1):
ZPS1

lacZ - wt vs TF mutant (indirect evidence; Lamb 2003, PMID 12509465). Strain SK1. Condition: Alkaline pH; cells expressing Zps1-lacZ grown to exponential phase in YPD medium at pH 8. Genes negatively regulated (1):
ZPS1

Northern blot - wt vs TF mutant (indirect evidence; Kim 2004, PMID 15314176). Strain KHS 182. Condition: YPD 30.C. Genes negatively regulated (1):
STA1

lacZ - wt vs TF mutant (indirect evidence; van Dyk 2005, PMID 15466424). Strain S288c. Condition: SCD medium. Genes negatively regulated (1):
FLO11

lacZ - wt vs TF mutant (indirect evidence; Rothfels 2005, PMID 16024810). Strain S288c. Condition: YPD medium; mid-log phase. Genes negatively regulated (1):
DIT1

lacZ - wt vs TF mutant (indirect evidence; Platara 2006, PMID 17023428). Strain DBY746. Condition: Cells grown in YPD until A660 of 0.5 to 0.7, alkaline stress was provoked by resuspending cells in YPD containing 50 nM TAPS adjusted to pH 8.0 by adding KOH. Genes negatively regulated (1):
ENA1

lacZ - wt vs TF mutant (indirect evidence; Platara 2006, PMID 17023428). Strain DBY746. Condition: Cells grown in YPD until A660 of 0.5 to 0.7, resuspended in YPD medium adjusted to pH 6.3. Genes negatively regulated (1):
ENA1

Enzyme activity - wt vs TF mutant (indirect evidence; Kupchak 2007, PMID 17553578). Strain S288c. Condition: cell overexpressing Izh2 and grown in low iron medium. Genes negatively regulated (1):
FET3

Western blot - wt vs TF mutant (indirect evidence; Ikeda 2008, PMID 18287536). Strain SEY6210. Condition: pdr5DELTA versus pdr5nrg1DELTA double deletion mutant    YPD media exponential cells. Genes negatively regulated (1):
RSB1

lacZ - wt vs TF mutant (indirect evidence; Kupchak 2008, PMID 18625204). Strain BY4742. Condition: Low Zinc Medium (LZM). Genes negatively regulated (2):
ZRT1, FET3

lacZ - wt vs TF mutant (indirect evidence; Klimesch 2008, PMID 18625208). Strain S288c. Condition: CSM medium. Genes negatively regulated (1):
ZRT1

Northern blot - wt vs TF mutant (indirect evidence; Hlynialuk 2008, PMID 18667581). Strain S288c. Condition: YD (rich medium) glycerol as carbon source. Genes positively regulated (1):
USV1

Enzyme activity - wt vs TF mutant (indirect evidence; Weiss 2008, PMID 18806212). Strain S288c. Condition: Low glucose. Genes negatively regulated (1):
SUC2

Microarray analysis - wt vs TF mutant (indirect evidence; Reimand 2010, PMID 20385592). Strain S288c. Condition: YPD medium; mid-log phase. Genes positively regulated (1):
MMS4

RT-PCR - wt vs TF mutant (indirect evidence; Cabrito 2011, PMID 21831043). Strain S288c. Condition: 2,4-D treatment. Genes positively regulated (1):
PDR18

lacZ - wt vs TF mutant (indirect evidence; Zhao 2013, PMID 23933635). Strain S288c. Condition: DELTAstp22, DELTAvps28, DELTAsnf8, DELTAvps25 cells with and without mutation of potential Nrg 1-binding motif, C- 710CCCT- 706 (N 2) in the PMR 1 promoter, were cultured to OD 600nm 0.8 in YPD medium at 30 C, and were grown for additional 2 h in the absence or presence of 0. 2 M CaCl2. Genes negatively regulated (1):
PMR1

RT-PCR - wt vs TF mutant (indirect evidence; Zhao 2014, PMID 25017437). Strain S288c. Genes negatively regulated (1):
NYV1

Northern blot - wt vs TF mutant (indirect evidence; Pérez-Sampietro 2014, PMID 25239548). Strain S288c. Condition: DELTArim101 and DELTArim101DELTAnrg1 cells growing exponentially in YPD liquid medium with and without treatment with 3 mM selenite for 3h and 6h. SNR19 was employed as loading control. Genes negatively regulated (2):
VMA2, VMA4

lacZ - wt vs TF mutant (indirect evidence; Serra-Cardona 2014, PMID 25266663). Strain S288c. Condition: Cells were transformed with the pPHO89-LacZ reporter and exposed to pH 8.0. Genes negatively regulated (1):
PHO89

LacZ - WT vs. TF double mutant (indirect evidence; Yan 2020, PMID 32891431). Strain BY4741. Condition: YPD medium. Genes negatively regulated (2):
PMR1, PMC1

LacZ - WT vs. TF double mutant (indirect evidence; Yan 2020, PMID 32891431). Strain BY4741. Condition: YPD medium supplemented with 0.2M CaCl2. Genes negatively regulated (2):
PMR1, PMC1

RT-PCR - wt vs TF mutant (indirect evidence; PMID 37920568). Strain CLA1. Condition: MM medium GABA + Ala as nitrogen source. Genes negatively regulated (1):
ALT2

RT-PCR - wt vs TF mutant (indirect evidence; PMID 37920568). Strain CLA1. Condition: MM medium GABA as nitrogen source. Genes negatively regulated (2):
ALT2, COX8

Northern blot - wt vs TF mutant (indirect evidence; PMID 37920568). Strain CLA1. Condition: MM medium GABA as nitrogen source. Genes negatively regulated (1):
HXT2

RT-PCR - wt vs TF mutant (indirect evidence; PMID 37920568). Strain CLA1. Condition: MM medium GABA + Ala as nitrogen source. Genes positively regulated (5):
ATP6, COB, OLI1, COX2, COX3

RT-PCR - wt vs TF mutant (indirect evidence; PMID 37920568). Strain CLA1. Condition: MM medium GABA as nitrogen source. Genes positively regulated (5):
ATP6, COB, OLI1, COX2, COX3

Microarray analysis - wt vs TF mutant (indirect evidence; Vyas 2005, PMID 16278455). Strain S288C. Condition: YPD 30.C. Genes negatively regulated (108):
AGP2, RTC2, FUS1, LRG1, INH1, ATP16, MIX14, RSM10, FMP16, MRPL7, MTH1, ATP5, HXT6, ATP17, MFA1, CYC7, RIP1, GLC3, PET117, SHC1, ADK2, RPL22B, MIC19, GSY1, HXK1,
MTC3, COX4, AGA2, MCO32, CTT1, CLB1, RPL8A, WSC4, RRM3, YHR033W, COX6, LAM4, RPI1, SDP1, COX5B, XBP1, SGA1, FMC1, AIM19, PDR11, YIL001W, DAL3, PEX2, ELO1, ASG7,
COX16, CYC1, ATP2, RSF2, PGU1, MCR1, PTR2, NFG1, CTR3, PHO84, NDI1, RPM2, ATP18, CYB2, AIM34, IMP2, PGM2, NDE1, AIM36, MRPS17, YMR194C-A, MLO1, COX7, MRPL33, MRPS18,
PRM1, GOR1, NNR1, MDG1, COX5A, FRE4, ZPS1, SDH5, NGL1, RSB1, CRC1, IDH2, PNS1, GSP2, TUF1, PYK2, PUT4, ALD4, ATP15, RTC6, CUP9, ODC1, YPL113C, ATP4, LSP1,
ATP20, NCE102, QCR2, GAL7, TIP1, TAT1, PRY1, PRY3

Microarray analysis - WT vs TF Deletion (indirect evidence; Reimand 2010, PMID 20385592). Strain BY4741; S288C; R1158. Condition: Standard YPD conditions Dataset ewxtracted from The Longhorn Array Database (LAD). Transcription factor gene deletion. Genes negatively regulated (39):
PHO5, AGP1, MRPL35, RQC1, PRP22, HSP12, AIP5, CNN1, VAM7, PYC1, CAF130, YGR151C, HXT1, PHO12, HIS6, ELO1, CBT1, RSO55, YLR416C, FMP27, TAF8, PML39, YAP1, MSS1, ARG80,
YMR082C, TOP2, AQR1, NCE103, SEC12, FRE4, YNR066C, ALD4, GUP2, ISM1, MEP3, SSA1, YAR068W, PHO11

Microarray analysis - WT vs TF Deletion (indirect evidence; Reimand 2010, PMID 20385592). Strain BY4741; S288C; R1158. Condition: Standard YPD conditions Dataset ewxtracted from The Longhorn Array Database (LAD). Transcription factor gene deletion. Genes positively regulated (91):
OPY1, CKS1, TYR1, GPX2, YPT10, TSC10, MRPL32, SED1, RUB1, FCF1, PRB1, VMA8, RAD23, SMB1, EDC2, UBC6, EMP47, CUP2, PEX14, OCH1, YGR137W, RTS3, CLC1, PAU12, AIM17,
YCK1, CRP1, OYE2, PRM5, ERG20, LSM1, MRX12, NNF1, ADD66, MRP8, MET14, SED5, ICT1, SRN2, NCW2, YLR225C, SEC72, BER1, LSM3, GIM5, CCS1, LAF1, MED11, TIF34, FPY1,
TDA1, YMR294W-A, GSR1, LIP1, DIA1, YMR316C-A, YMR321C, RFC3, PCL1, YNL266W, PDR17, IGO1, PHO23, RPS7B, HHT2, RPC34, RCF2, DCP1, MDY2, OPI10, CMK2, ETT1, TMC1, CDC21, ORT1,
HIS3, RCN2, ISU2, WTM2, WTM1, YOR331C, VMA4, YPL245W, SVS1, PRM4, RLM1, SWI1, TIP41, ADE1, RCR1, HHT1
